7alpha,12alpha-Dihydroxy-3-oxochol-4-enoate (cpd11234) in ModelSEED biochemistry

formula C24H35O5, charge -1, mass 403.0; SMILES C[C@H](CCC(=O)[O-])[C@H]1CC[C@H]2[C@@H]3[C@H](O)C=C4CC(=O)CC[C@]4(C)[C@H]3C[C@H](O)[C@]12C; InChIKey QFCYGCXYNZVCIG-DFQOQHGMSA-M

Synonyms: (7alpha,12alpha)-7,12-dihydroxy-3-oxochol-4-en-24-oate; 3-dehydro-delta4-cholate; 7-alpha,12-alpha-dihydroxy-3-oxochol-4-enoate; 7alpha,12alpha-dihydroxy-3-oxochol-4-en-24-oate

KEGG C15568; MetaCyc CPD-7273; ChEBI 58803

Formed in:
- Cholate + 3-oxo-delta4-cholyl-CoA <=> Choloyl-CoA + 7alpha,12alpha-Dihydroxy-3-oxochol-4-enoate (rxn59927)
Consumed in:
- 7alpha,12alpha-Dihydroxy-3-oxochol-4-enoate => H2O + 12alpha-Hydroxy-3-oxochola-4,6-dienoate (rxn05066, EC 4.2.1.106)